PCDHB1: pathway-derived functional interactions
Reactome functional interaction network. Organism: Homo sapiens.

PCDHB1 is acted on by [catalysis, same complex, shared input] CTNNB1.
PCDHB1 is functionally linked, without direction, to [same complex, shared input] ACTA1, ACTA2, ACTB, ACTBL2, ACTC1, ACTG1, ACTG2, CTNNA2.
PCDHB1 is functionally linked, without direction, to [same complex] CTNNA1, CTNNA3, CTNNAL1.
PCDHB1 is functionally linked, without direction, to [shared input] CDH1, CDH10, CDH11, CDH12, CDH13, CDH15, CDH16, CDH17, CDH18, CDH19, CDH20, CDH22, CDH23, CDH24, CDH3, CDH4, CDH5, CDH6, CDH7, CDH8, CDH9, CDHR1, CDHR2, CELSR1, CELSR2, CELSR3, DCHS1, FAT1, FAT2, PCDH1, PCDH10, PCDH11X, PCDH11Y, PCDH12, PCDH15, PCDH20, PCDH7, PCDH8, PCDH9, PCDHA1, PCDHA10, PCDHA11, PCDHA12, PCDHA13, PCDHA2, PCDHA3, PCDHA4, PCDHA5, PCDHA6, PCDHA7, PCDHA8, PCDHA9, PCDHAC1, PCDHAC2, PCDHB10, PCDHB11, PCDHB12, PCDHB13, PCDHB14, PCDHB15, PCDHB16, PCDHB2, PCDHB3, PCDHB4, PCDHB5, PCDHB6, PCDHB7, PCDHB8, PCDHGA1, PCDHGA10, PCDHGA11, PCDHGA12, PCDHGA2, PCDHGA3, PCDHGA5, PCDHGA6, PCDHGA7, PCDHGA8, PCDHGB1, PCDHGB2, PCDHGB4, PCDHGB6, PCDHGB7, PCDHGC3, PCDHGC4, PCDHGC5.